iECO26_1355: Inorganic Ion Transport and Metabolism
Organism: Escherichia coli O26:H11 str. 11368
126 reactions and 76 genes.

1. Silver transport out via proton antiport (AGt3)
   Silver [cytosol] + H+ [extracellular space] -> Silver [extracellular space] + H+ [cytosol]
   Genes: cusC [ECO26_0644] and cusF [ECO26_0645] and cusB [ECO26_0646] and cusA [ECO26_0647]

2. Aerobactin reductase (ARBTNR1)
   2 Aerobactin + FADH2 -> 2 Aerobactin minus Fe3 + FAD + 2 Fe2+ + 2 H+  (cytosol)

3. Aerobactin secretion (to periplasm) (ARBTNtpp)
   Aerobactin minus Fe3 [cytosol] + H+ [periplasm] -> Aerobactin minus Fe3 [periplasm] + H+ [cytosol]

4. Iron (Fe+2) transport out via proton antiport (periplasm) (FE2t3pp)
   Fe2+ [cytosol] + H+ [periplasm] -> Fe2+ [periplasm] + H+ [cytosol]
   Genes: fieF [ECO26_4670]

5. Ferroxidase (FEROpp), EC 1.16.3.1
   4 Fe2+ + 4 H+ + O2 -> 4 Iron (Fe3+) + 2 H2O  (periplasm)
   Genes: cueO [ECO26_0125]

6. Iron (III) transport via ABC system (periplasm to cytoplasm) (FE3abcpp), EC 3.6.3.30
   ATP [cytosol] + Iron (Fe3+) [periplasm] + H2O [cytosol] -> ADP [cytosol] + Iron (Fe3+) [cytosol] + H+ [cytosol] + Phosphate [cytosol]

7. Iron (II) transport via ABC system (periplasm) (FE2abcpp)
   ATP [cytosol] + Fe2+ [periplasm] + H2O [cytosol] -> ADP [cytosol] + Fe2+ [cytosol] + H+ [cytosol] + Phosphate [cytosol]
   Genes: feoB [ECO26_4497]

8. Iron (II) transport in via proton symport (periplasm) (FE2t2pp)
   Fe2+ [periplasm] + H+ [periplasm] -> Fe2+ [cytosol] + H+ [cytosol]
   Genes: mntH [ECO26_3451]

9. Iron (+2) transport in via permease (no H+) (FE2tpp)
   Fe2+ [periplasm] -> Fe2+ [cytosol]
   Genes: ygiE [ECO26_4141]

10. Aerobactin reductase (ARBTNR2)
   2 Aerobactin + Reduced FMN -> 2 Aerobactin minus Fe3 + 2 Fe2+ + FMN + 2 H+  (cytosol)

11. Aerobactin reductase (ARBTNR3)
   2 Aerobactin + Reduced riboflavin -> 2 Aerobactin minus Fe3 + 2 Fe2+ + 2 H+ + Riboflavin  (cytosol)

12. Aerobactin Fe-loading reaction (spontaneous) (ARBTNexs)
   Aerobactin minus Fe3 + Iron (Fe3+) -> Aerobactin  (extracellular space)
   Genes: none (spontaneous)

13. Calcium (Ca+2) transport out via proton antiport (periplasm) (CA2t3pp)
   Calcium [cytosol] + H+ [periplasm] -> Calcium [periplasm] + H+ [cytosol]
   Genes: chaA [ECO26_1732]

14. Calcium / sodium antiporter (1:1) (CAt6pp)
   Calcium [cytosol] + Sodium [periplasm] <-> Calcium [periplasm] + Sodium [cytosol]
   Genes: yrbG [ECO26_4300]

15. Chloride transport out via proton antiport (2:1) (periplasm) (CLt3_2pp)
   2 Chloride [periplasm] + H+ [cytosol] -> 2 Chloride [cytosol] + H+ [periplasm]
   Genes: clcA [ECO26_0158] or clcB [ECO26_2295]

16. Coprogen(Fe(III)) reductase (CPGNR1)
   2 Coprogen + FADH2 -> 2 Coprogen unloaded (no Fe(III)) + FAD + 2 Fe2+ + 2 H+  (cytosol)

17. Coprogen unloaded secretion (CPGNUtpp)
   Coprogen unloaded (no Fe(III)) [cytosol] + H+ [periplasm] -> Coprogen unloaded (no Fe(III)) [periplasm] + H+ [cytosol]

18. Coprogen unloaded secretion (extracellular) (CPGNUtex)
   Coprogen unloaded (no Fe(III)) [periplasm] + H+ [periplasm] -> Coprogen unloaded (no Fe(III)) [extracellular space] + H+ [cytosol]

19. Coprogen Fe-loading reaction (spontaneaous) (CPGNexs)
   Coprogen unloaded (no Fe(III)) + Iron (Fe3+) -> Coprogen  (extracellular space)
   Genes: none (spontaneous)

20. Coprogen(Fe(III)) reductase (CPGNR2)
   2 Coprogen + Reduced FMN -> 2 Coprogen unloaded (no Fe(III)) + 2 Fe2+ + FMN + 2 H+  (cytosol)

21. Coprogen(Fe(III)) reductase (CPGNR3)
   2 Coprogen + Reduced riboflavin -> 2 Coprogen unloaded (no Fe(III)) + 2 Fe2+ + 2 H+ + Riboflavin  (cytosol)

22. Fe-enterobactin transport via ABC system (periplasm) (FEENTERabcpp), EC 3.6.3.34
   ATP [cytosol] + Fe-enterobactin [periplasm] + H2O [cytosol] -> ADP [cytosol] + Fe-enterobactin [cytosol] + H+ [cytosol] + Phosphate [cytosol]
   Genes: fepB [ECO26_0667] and fepC [ECO26_0663] and fepD [ECO26_0665] and fepG [ECO26_0664]

23. Enterochelin Esterase (Fe containing) (ENTERES2)
   Fe-enterobactin + 3 H2O -> 3 2,3-dihydroxybenzoylserine + Iron (Fe3+) + 3 H+  (cytosol)
   Genes: fes [ECO26_0659]

24. Fe-enterobactin reduction (Fe(III)-unloading) (FEENTERR1)
   FADH2 + 2 Fe-enterobactin -> 2 Enterochelin + FAD + 2 Fe2+ + 2 H+  (cytosol)

25. Enterochelin Esterase (ENTERES), EC 3.1.1
   Enterochelin + 3 H2O -> 3 2,3-dihydroxybenzoylserine + 3 H+  (cytosol)
   Genes: fes [ECO26_0659]

26. Glycosyl transferase (ENTERGLCT1)
   Enterochelin + UDPglucose -> Enterobactin monoglycosylated + H+ + UDP  (cytosol)
   Genes: ECO26_1324

27. Glycosyl transferase (ENTERGLCT2)
   Enterobactin monoglycosylated + UDPglucose -> H+ + Salmochelin-S4 + UDP  (cytosol)
   Genes: ECO26_1324

28. Enterobactin hydrolase (ENTERH)
   Enterochelin + H2O -> 2-3-dihydroxybenzoylserine trimer  (cytosol)
   Genes: iroD or fes [ECO26_0659]

29. Fe-enterobactin reduction (Fe(III)-unloading) (FEENTERR2)
   2 Fe-enterobactin + Reduced FMN -> 2 Enterochelin + 2 Fe2+ + FMN + 2 H+  (cytosol)

30. Fe-enterobactin reduction (Fe(III)-unloading) (FEENTERR3)
   2 Fe-enterobactin + Reduced riboflavin -> 2 Enterochelin + 2 Fe2+ + 2 H+ + Riboflavin  (cytosol)

31. Enterochelin transport (secretion periplasm) (FEENTERtex)
   Enterochelin [periplasm] + H+ [periplasm] -> Enterochelin [extracellular space] + H+ [cytosol]
   Genes: tolC [ECO26_4136]

32. Enterobactin Fe(III) binding (spontaneous) (FEENTERexs)
   Enterochelin + Iron (Fe3+) -> Fe-enterobactin  (extracellular space)
   Genes: none (spontaneous)

33. Ferroxamine transport via ABC system (periplasm) (FEOXAMabcpp)
   ATP [cytosol] + Generic ferrioxamine-Fe-III [periplasm] + H2O [cytosol] -> ADP [cytosol] + Generic ferrioxamine-Fe-III [cytosol] + H+ [cytosol] + Phosphate [cytosol]
   Genes: fhuB [ECO26_0156] and fhuC [ECO26_0154] and fhuD [ECO26_0155]

34. Ferroxamine reductase (FEOXAMR1)
   FADH2 + 2 Generic ferrioxamine-Fe-III -> FAD + 2 Fe2+ + 2 Ferroxamine minus Fe(3) + 2 H+  (cytosol)
   Genes: fhuF [ECO26_5574]

35. Ferroxamine (minus Fe3) secretion (to periplasm) (FEOXAMUtpp)
   Ferroxamine minus Fe(3) [cytosol] + H+ [periplasm] -> Ferroxamine minus Fe(3) [periplasm] + H+ [cytosol]

36. Ferroxamine (minus Fe3) secretion (to extracellular) (FEOXAMUtex)
   Ferroxamine minus Fe(3) [periplasm] + H+ [periplasm] -> Ferroxamine minus Fe(3) [extracellular space] + H+ [cytosol]

37. Ferroxamine Fe3-loading reaction (spontaneous) (FEOXAMexs)
   Iron (Fe3+) + Ferroxamine minus Fe(3) -> Generic ferrioxamine-Fe-III  (extracellular space)
   Genes: none (spontaneous)

38. Ferroxamine reductase (FEOXAMR2)
   2 Generic ferrioxamine-Fe-III + Reduced FMN -> 2 Fe2+ + 2 Ferroxamine minus Fe(3) + FMN + 2 H+  (cytosol)
   Genes: fhuF [ECO26_5574]

39. Ferroxamine reductase (FEOXAMR3)
   2 Generic ferrioxamine-Fe-III + Reduced riboflavin -> 2 Fe2+ + 2 Ferroxamine minus Fe(3) + 2 H+ + Riboflavin  (cytosol)
   Genes: fhuF [ECO26_5574]

40. FMNH2-dependent monooxygenase (FDMO), EC 1.14.14.5
   Reduced FMN + Isethionic acid + O2 -> FMN + Glycolaldehyde + H2O + H+ + Sulfite  (cytosol)
   Genes: ssuD [ECO26_1062]

41. FMNH2-dependent monooxygenase (methanesulfonate) (FDMO2), EC 1.14.14.34, 1.14.14.5
   Reduced FMN + Methanesulfonate + O2 -> Formaldehyde + FMN + H2O + H+ + Sulfite  (cytosol)
   Genes: ssuD [ECO26_1062]

42. FMNH2-dependent monooxygenase (ethanesulfonate) (FDMO3)
   Ethanesulfonate + Reduced FMN + O2 -> Acetaldehyde + FMN + H2O + H+ + Sulfite  (cytosol)
   Genes: ssuD [ECO26_1062]

43. FMNH2-dependent monooxygenase (butanesulfonate) (FDMO4), EC 1.14.14.5
   Butanesulfonate + Reduced FMN + O2 -> Butanal + FMN + H2O + H+ + Sulfite  (cytosol)
   Genes: ssuD [ECO26_1062]

44. FMNH2-dependent monooxygenase (sulfoacetate) (FDMO6)
   Reduced FMN + O2 + Sulfoacetate -> FMN + Glyoxylate + H2O + H+ + Sulfite  (cytosol)
   Genes: ssuD [ECO26_1062]

45. Iron transport from ferric-dicitrate via ABC system (periplasm) (FE3DCITabcpp)
   ATP [cytosol] + Fe(III)dicitrate [periplasm] + H2O [cytosol] -> ADP [cytosol] + 2 Citrate [cytosol] + Iron (Fe3+) [cytosol] + H+ [cytosol] + Phosphate [cytosol]
   Genes: ECO26_5458 and ECO26_5457 and ECO26_5456 and ECO26_5455

46. Ferric 2,3-dihydroxybenzoylserine transport via ABC system (periplasm) (FE3DHBZSabcpp)
   ATP [cytosol] + Ferric 2,3-dihydroxybenzoylserine [periplasm] + H2O [cytosol] -> ADP [cytosol] + Ferric 2,3-dihydroxybenzoylserine [cytosol] + H+ [cytosol] + Phosphate [cytosol]
   Genes: fepB [ECO26_0667] and fepC [ECO26_0663] and fepD [ECO26_0665] and fepG [ECO26_0664]

47. Release of Fe(III) from ferric 2,3-dihydroxybenzoylserine (FE3DHBZR)
   Ferric 2,3-dihydroxybenzoylserine -> 2,3-dihydroxybenzoylserine + Iron (Fe3+)  (cytosol)

48. Copper (Cu +1) ABC transporter (periplasm) (CU1abcpp), EC 3.6.3.54
   ATP [cytosol] + Cu+ [cytosol] + H2O [cytosol] -> ADP [cytosol] + Cu+ [periplasm] + H+ [cytosol] + Phosphate [cytosol]
   Genes: copA [ECO26_0519]

49. Cuprous Oxidase (Cu+1) (CU1Opp), EC 1.16.3
   4 Cu+ + 4 H+ + O2 -> 4 Copper + 2 H2O  (periplasm)
   Genes: cueO [ECO26_0125]

50. Copper transport in via permease (no H+) (CU2tpp)
   Copper [periplasm] -> Copper [cytosol]
   Genes: ygiE [ECO26_4141]

51. Copper (Cu+2) ABC transporter (periplasm) (CU2abcpp), EC 3.6.3.4
   ATP [cytosol] + Copper [cytosol] + H2O [cytosol] -> ADP [cytosol] + Copper [periplasm] + H+ [cytosol] + Phosphate [cytosol]
   Genes: zntA [ECO26_4556]

52. Ferric-dicitrate transport via ABC system (periplasm) (FE3HOXabcpp)
   ATP [cytosol] + Fe(III)hydroxamate [periplasm] + H2O [cytosol] -> ADP [cytosol] + Fe(III)hydroxamate [cytosol] + H+ [cytosol] + Phosphate [cytosol]
   Genes: fhuB [ECO26_0156] and fhuC [ECO26_0154] and fhuD [ECO26_0155]

53. Fe(III)hydroxamate reductase (FE3HOXR1)
   FADH2 + 2 Fe(III)hydroxamate -> FAD + 2 Fe2+ + 2 Fe(III)hydoxamate, unloaded + 2 H+  (cytosol)

54. Fe(III)hydroxamate unloaded secretion (FE3HOXUtex)
   Fe(III)hydoxamate, unloaded [cytosol] + H+ [periplasm] -> Fe(III)hydoxamate, unloaded [periplasm] + H+ [cytosol]

55. Fe(III)hydroxamate unloaded secretion (extracellular) (FE3HOXUtpp)
   Fe(III)hydoxamate, unloaded [periplasm] + H+ [periplasm] -> Fe(III)hydoxamate, unloaded [extracellular space] + H+ [cytosol]

56. Fe(III) hydroxamate Fe-loading reaction (spontaneaous) (FE3HOXexs)
   Iron (Fe3+) + Fe(III)hydoxamate, unloaded -> Fe(III)hydroxamate  (extracellular space)
   Genes: none (spontaneous)

57. Fe(III)hydroxamate reductase (FE3HOXR2)
   2 Fe(III)hydroxamate + Reduced FMN -> 2 Fe2+ + 2 Fe(III)hydoxamate, unloaded + FMN + 2 H+  (cytosol)

58. Fe(III)hydroxamate reductase (FE3HOXR3)
   2 Fe(III)hydroxamate + Reduced riboflavin -> 2 Fe2+ + 2 Fe(III)hydoxamate, unloaded + 2 H+ + Riboflavin  (cytosol)

59. Ferrichrome transport via ABC system (periplasm) (FECRMabcpp), EC 3.6.3.34
   ATP [cytosol] + Ferrichrome [periplasm] + H2O [cytosol] -> ADP [cytosol] + Ferrichrome [cytosol] + H+ [cytosol] + Phosphate [cytosol]
   Genes: fhuB [ECO26_0156] and fhuC [ECO26_0154] and fhuD [ECO26_0155]

60. Ferrichrome reductase (FECRMR1)
   FADH2 + 2 Ferrichrome -> FAD + 2 Fe2+ + 2 Ferrichrome minus Fe(III) + 2 H+  (cytosol)

61. Ferrichrome (minus Fe) secretion (to periplasm) (FECRMUtpp)
   Ferrichrome minus Fe(III) [cytosol] + H+ [periplasm] -> Ferrichrome minus Fe(III) [periplasm] + H+ [cytosol]

62. Ferrichrome (minus Fe) secretion (to extracellular) (FECRMUtex)
   Ferrichrome minus Fe(III) [periplasm] + H+ [periplasm] -> Ferrichrome minus Fe(III) [extracellular space] + H+ [cytosol]

63. Ferrichrome Fe(III)-loading reaction (spontaneous) (FECRMexs)
   Iron (Fe3+) + Ferrichrome minus Fe(III) -> Ferrichrome  (extracellular space)
   Genes: none (spontaneous)

64. Ferrichrome reductase (FECRMR2)
   2 Ferrichrome + Reduced FMN -> 2 Fe2+ + 2 Ferrichrome minus Fe(III) + FMN + 2 H+  (cytosol)

65. Ferrichrome reductase (FECRMR3)
   2 Ferrichrome + Reduced riboflavin -> 2 Fe2+ + 2 Ferrichrome minus Fe(III) + 2 H+ + Riboflavin  (cytosol)

66. Cyanide sulfurtransferase (periplasmic) (CYANSTpp), EC 2.8.1.1
   Hydrogen cyanide + Thiosulfate -> H+ + Sulfite + Thiocyanate  (periplasm)
   Genes: pspE [ECO26_1875]

67. Hydrogen sulfide oxidation (H2SO)
   Hydrogen sulfide + 2 O2 -> 2 H+ + Sulfate  (cytosol)

68. Mercury (Hg+2) ABC transporter (periplasm) (HG2abcpp)
   ATP [cytosol] + H2O [cytosol] + Mercury charged 2 [cytosol] -> ADP [cytosol] + H+ [cytosol] + Mercury charged 2 [periplasm] + Phosphate [cytosol]
   Genes: zntA [ECO26_4556]

69. Mercury (Hg+2) transport out via proton antiport (periplasm) (HG2t3pp)
   H+ [periplasm] + Mercury charged 2 [cytosol] -> H+ [cytosol] + Mercury charged 2 [periplasm]
   Genes: fieF [ECO26_4670]

70. Magnesium (Mg+2) transport in/out via proton antiport (periplasm) (MG2t3_2pp)
   2 H+ [cytosol] + Magnesium [periplasm] <-> 2 H+ [periplasm] + Magnesium [cytosol]

71. Molybdate transport via ABC system (periplasm) (MOBDabcpp), EC 3.6.3.29
   ATP [cytosol] + H2O [cytosol] + Molybdate [periplasm] -> ADP [cytosol] + H+ [cytosol] + Molybdate [cytosol] + Phosphate [cytosol]
   Genes: (modA [ECO26_0817] and modB [ECO26_0818] and modC [ECO26_0819]) or (cysA [ECO26_3474] and cysU [ECO26_3476] and cysW [ECO26_3475] and sbp [ECO26_4668]) or (cysA [ECO26_3474] and cysP [ECO26_3477] and cysU [ECO26_3476] and cysW [ECO26_3475])

72. Magnesium (+2) transport in via diffusion (MG2tpp)
   Magnesium [periplasm] -> Magnesium [cytosol]
   Genes: corA [ECO26_4771]

73. Magnesium (Mg+2) ABC transporter (ubtake, periplasm) (MG2uabcpp), EC 3.6.3.2
   ATP [cytosol] + H2O [cytosol] + Magnesium [periplasm] -> ADP [cytosol] + H+ [cytosol] + Magnesium [cytosol] + Phosphate [cytosol]
   Genes: mgtA [ECO26_5412]

74. Nitrious oxide transport (diffusion) (N2Otpp)
   Nitrous oxide [periplasm] <-> Nitrous oxide [cytosol]
   Genes: none (spontaneous)

75. Sodium proton antiporter (H:NA is 1.5) (periplasm) (NAt3_1p5pp)
   3 H+ [periplasm] + 2 Sodium [cytosol] -> 3 H+ [cytosol] + 2 Sodium [periplasm]
   Genes: nhaB [ECO26_1699]

76. Sodium proton antiporter (H:NA is 2) (periplasm) (NAt3_2pp)
   2 H+ [periplasm] + Sodium [cytosol] -> 2 H+ [cytosol] + Sodium [periplasm]
   Genes: nhaA [ECO26_0017]

77. Sodium transport out via proton antiport (cytoplasm to periplasm) (NAt3pp)
   H+ [periplasm] + Sodium [cytosol] -> H+ [cytosol] + Sodium [periplasm]
   Genes: cmr [ECO26_0969] or chaA [ECO26_1732]

78. NO transport (diffusion) (NOtpp)
   Nitric oxide [periplasm] <-> Nitric oxide [cytosol]
   Genes: none (spontaneous)

79. Ammonia reversible transport (periplasm) (NH4tpp)
   Ammonium [periplasm] <-> Ammonium [cytosol]
   Genes: amtB [ECO26_0486] (can also be spontaneous)

80. O2 transport via diffusion (periplasm) (O2tpp)
   O2 [periplasm] <-> O2 [cytosol]
   Genes: none (spontaneous)

81. Phosphate reversible transport via symport (periplasm) (PIt2rpp)
   H+ [periplasm] + Phosphate [periplasm] <-> H+ [cytosol] + Phosphate [cytosol]
   Genes: pitB [ECO26_4095]

82. Phosphate transport via ABC system (uptake, periplasm) (PIuabcpp), EC 3.6.3.27
   ATP [cytosol] + H2O [cytosol] + Phosphate [periplasm] -> ADP [cytosol] + H+ [cytosol] + 2 Phosphate [cytosol]
   Genes: pstA [ECO26_4856] and pstB [ECO26_4857] and pstC [ECO26_4855] and pstS [ECO26_4854]

83. Selenate transport via proton symport (periplasm) (SELtpp)
   2 H+ [periplasm] + Selenate [periplasm] -> 2 H+ [cytosol] + Selenate [cytosol]
   Genes: cysA [ECO26_3474] and cysP [ECO26_3477] and cysU [ECO26_3476] and cysW [ECO26_3475]

84. Sulfate transport via ABC system (periplasm) (SULabcpp), EC 3.6.3.25
   ATP [cytosol] + H2O [cytosol] + Sulfate [periplasm] -> ADP [cytosol] + H+ [cytosol] + Phosphate [cytosol] + Sulfate [cytosol]
   Genes: (cysA [ECO26_3474] and cysP [ECO26_3477] and cysU [ECO26_3476] and cysW [ECO26_3475]) or (modA [ECO26_0817] and modB [ECO26_0818] and modC [ECO26_0819]) or (cysA [ECO26_3474] and cysU [ECO26_3476] and cysW [ECO26_3475] and sbp [ECO26_4668])

85. Selenite transport via proton symport (periplasm) (SLNTtpp)
   H+ [periplasm] + Selenite [periplasm] -> H+ [cytosol] + Selenite [cytosol]
   Genes: cysA [ECO26_3474] and cysP [ECO26_3477] and cysU [ECO26_3476] and cysW [ECO26_3475]

86. Selenate glutathione reductase (SELGTHR)
   4 Reduced glutathione + 2 H+ + Selenite -> Selenodiglutathione + Oxidized glutathione + 3 H2O  (cytosol)

87. Selenate glutathione reductase II (SELGTHR2)
   Selenodiglutathione + H+ + NADPH -> Glutathiolselenolate + Reduced glutathione + NADP+  (cytosol)

88. Selenate glutathione reductase III (SELGTHR3)
   Glutathiolselenolate + NADPH -> Reduced glutathione + NADP+ + Selenide  (cytosol)

89. Arsenate reductase (ASR), EC 1.20.4.1
   Arsenate + 2 Reduced glutathione -> Arsenite + Oxidized glutathione + H2O  (cytosol)
   Genes: arsC [ECO26_4591] and grxB [ECO26_1397]

90. SO2 transport via diffusion (periplasm) (SO2tpp)
   Sulfur dioxide [periplasm] <-> Sulfur dioxide [cytosol]
   Genes: none (spontaneous)

91. Sulfate transport in via proton symport (periplasm to cytoplasm) (SO4t2pp)
   H+ [periplasm] + Sulfate [periplasm] -> H+ [cytosol] + Sulfate [cytosol]
   Genes: ychM [ECO26_1719]

92. Thiosulfate transport via ABC system (periplasm) (TSULabcpp), EC 3.6.3.25
   ATP [cytosol] + H2O [cytosol] + Thiosulfate [periplasm] -> ADP [cytosol] + H+ [cytosol] + Phosphate [cytosol] + Thiosulfate [cytosol]
   Genes: (cysA [ECO26_3474] and cysP [ECO26_3477] and cysU [ECO26_3476] and cysW [ECO26_3475]) or (cysA [ECO26_3474] and cysU [ECO26_3476] and cysW [ECO26_3475] and sbp [ECO26_4668])

93. Tungstate transport via ABC system (periplasm) (TUNGSabcpp), EC 3.6.3.55
   ATP [cytosol] + H2O [cytosol] + Tungstate [periplasm] -> ADP [cytosol] + H+ [cytosol] + Phosphate [cytosol] + Tungstate [cytosol]
   Genes: modA [ECO26_0817] and modB [ECO26_0818] and modC [ECO26_0819]

94. Salmochelin S4 Fe III binding spontaneous (SALCHS4FEexs)
   Iron (Fe3+) + Salmochelin-S4 -> Salmochelin-S4-Fe-III  (extracellular space)
   Genes: none (spontaneous)

95. Salmochelin s2 Fe III sequestration (SALCHS2FEexs)
   Iron (Fe3+) + Salmochelin-S2 -> Salmochelin-S2-Fe-III  (extracellular space)
   Genes: none (spontaneous)

96. Salmochelin S4 Fe III transport via ABC system periplasm (SALCHS4FEabcpp)
   ATP [cytosol] + H2O [cytosol] + Salmochelin-S4-Fe-III [periplasm] -> ADP [cytosol] + H+ [cytosol] + Phosphate [cytosol] + Salmochelin-S4-Fe-III [cytosol]
   Genes: fepB [ECO26_0667] and fepC [ECO26_0663] and fepD [ECO26_0665] and fepG [ECO26_0664]

97. Salmochelin S4 Fe III reduction Fe III unloading (SALCHS4FER2)
   Reduced FMN + 2 Salmochelin-S4-Fe-III -> 2 Fe2+ + FMN + 2 H+ + 2 Salmochelin-S4  (cytosol)
   Genes: iroD

98. Salmochelin S4 Fe III reduction Fe III unloading (SALCHS4FER3)
   Reduced riboflavin + 2 Salmochelin-S4-Fe-III -> 2 Fe2+ + 2 H+ + Riboflavin + 2 Salmochelin-S4  (cytosol)
   Genes: iroD

99. Salmochelin S4 Fe III reduction Fe III unloading (SALCHS4FER1)
   FADH2 + 2 Salmochelin-S4-Fe-III -> FAD + 2 Fe2+ + 2 H+ + 2 Salmochelin-S4  (cytosol)
   Genes: iroD

100. Salmochelin s2 Fe III transport via ABC system periplasm (SALCHS2FEabcpp)
   ATP [cytosol] + H2O [cytosol] + Salmochelin-S2-Fe-III [periplasm] -> ADP [cytosol] + H+ [cytosol] + Phosphate [cytosol] + Salmochelin-S2-Fe-III [cytosol]
   Genes: fepB [ECO26_0667] and fepC [ECO26_0663] and fepD [ECO26_0665] and fepG [ECO26_0664]

101. Salmochelin s2 Fe III reduction and offloading (SALCHS2FER1)
   FADH2 + 2 Salmochelin-S2-Fe-III -> FAD + 2 Fe2+ + 2 H+ + 2 Salmochelin-S2  (cytosol)
   Genes: iroD

102. Salmochelin s2 hydrolase (SALCHS2H)
   H2O + Salmochelin-S2 -> Salmochelin-S1 + Salmochelin-SX  (cytosol)
   Genes: iroD

103. Salmochelin s1 hydrolase (SALCHS1H)
   H2O + Salmochelin-S1 -> 2,3-dihydroxybenzoylserine + Salmochelin-SX  (cytosol)
   Genes: iroD

104. Salmochelin s2 Fe III reduction and offloading (SALCHS2FER2)
   Reduced FMN + 2 Salmochelin-S2-Fe-III -> 2 Fe2+ + FMN + 2 H+ + 2 Salmochelin-S2  (cytosol)
   Genes: iroD

105. Salmochelin s2 Fe III reduction and offloading (SALCHS2FER3)
   Reduced riboflavin + 2 Salmochelin-S2-Fe-III -> 2 Fe2+ + 2 H+ + Riboflavin + 2 Salmochelin-S2  (cytosol)
   Genes: iroD

106. Cadmium (Cd+2) ABC transporter (periplasm) (CD2abcpp), EC 3.6.3.46, 3.6.3.3
   ATP [cytosol] + Cadmium [cytosol] + H2O [cytosol] -> ADP [cytosol] + Cadmium [periplasm] + H+ [cytosol] + Phosphate [cytosol]
   Genes: zntA [ECO26_4556]

107. Cadmium (+2) transport in via permease (no H+) (CD2tpp)
   Cadmium [periplasm] -> Cadmium [cytosol]
   Genes: ygiE [ECO26_4141]

108. Cadmium (Cd+2) transport out via proton antiport (periplasm) (CD2t3pp)
   Cadmium [cytosol] + H+ [periplasm] -> Cadmium [periplasm] + H+ [cytosol]
   Genes: fieF [ECO26_4670] or zitB [ECO26_0806]

109. Cobalt (Co+2) ABC transporter (periplasm) (COBALT2abcpp)
   ATP [cytosol] + Co2+ [cytosol] + H2O [cytosol] -> ADP [cytosol] + Co2+ [periplasm] + H+ [cytosol] + Phosphate [cytosol]
   Genes: zntA [ECO26_4556]

110. Cobalt transport in via permease (no H+) (COBALT2tpp)
   Co2+ [periplasm] -> Co2+ [cytosol]
   Genes: ygiE [ECO26_4141] or corA [ECO26_4771]

111. Cobalt (Co+2) transport out via proton antiport (periplasm) (COBALT2t3pp)
   Co2+ [cytosol] + H+ [periplasm] -> Co2+ [periplasm] + H+ [cytosol]
   Genes: zitB [ECO26_0806] or fieF [ECO26_4670]

112. Potassium ABC transporter (periplasm) (Kabcpp), EC 3.6.3.10, 3.6.3.12
   ATP [cytosol] + H2O [cytosol] + Potassium [periplasm] -> ADP [cytosol] + H+ [cytosol] + Potassium [cytosol] + Phosphate [cytosol]
   Genes: kdpA [ECO26_0760] and kdpB [ECO26_0759] and kdpC [ECO26_0758]

113. Potassium transport out via proton antiport (periplasm) (Kt3pp)
   H+ [periplasm] + Potassium [cytosol] -> H+ [cytosol] + Potassium [periplasm]
   Genes: chaA [ECO26_1732] or cmr [ECO26_0969] or kefB [ECO26_4439] or kefC [ECO26_0048]

114. Potassium transport in via proton symport (periplasm) (Kt2pp)
   H+ [periplasm] + Potassium [periplasm] -> H+ [cytosol] + Potassium [cytosol]
   Genes: (sapD [ECO26_1858] and trkA [ECO26_4391] and trkH [ECO26_4738]) or kch [ECO26_1762] or trkD [ECO26_4831]

115. Manganese (Mn+2) transport out via proton antiport (periplasm) (MN2t3pp)
   H+ [periplasm] + Manganese [cytosol] -> H+ [cytosol] + Manganese [periplasm]
   Genes: fieF [ECO26_4670] or zitB [ECO26_0806]

116. Manganese transport in via permease (no H+) (MN2tpp)
   Manganese [periplasm] -> Manganese [cytosol]
   Genes: ygiE [ECO26_4141]

117. Nitrite transport in via proton symport, reversible (periplasm) (NO2t2rpp)
   H+ [periplasm] + Nitrite [periplasm] <-> H+ [cytosol] + Nitrite [cytosol]
   Genes: nirC [ECO26_4456] or narK [ECO26_1739]

118. Nitrate transport in via nitrite antiport (periplasm) (NO3t7pp)
   Nitrite [cytosol] + Nitrate [periplasm] -> Nitrite [periplasm] + Nitrate [cytosol]
   Genes: narK [ECO26_1739]

119. Nickle (Ni+2) ABC transporter (periplasm) (NI2abcpp), EC 3.6.3.24
   ATP [cytosol] + H2O [cytosol] + Nickel [cytosol] -> ADP [cytosol] + H+ [cytosol] + Nickel [periplasm] + Phosphate [cytosol]
   Genes: zntA [ECO26_4556]

120. Nickel (+2) transport in via permease (no H+) (NI2tpp)
   Nickel [periplasm] -> Nickel [cytosol]
   Genes: corA [ECO26_4771]

121. Nickle (Ni+2) transport out via proton antiport (periplasm) (NI2t3pp)
   H+ [periplasm] + Nickel [cytosol] -> H+ [cytosol] + Nickel [periplasm]
   Genes: fieF [ECO26_4670] or zitB [ECO26_0806]

122. Nickel transport via ABC system (uptake, periplasm) (NI2uabcpp), EC 3.6.3.24
   ATP [cytosol] + H2O [cytosol] + Nickel [periplasm] -> ADP [cytosol] + H+ [cytosol] + Nickel [cytosol] + Phosphate [cytosol]
   Genes: (nikA [ECO26_4563] and nikB [ECO26_4564] and nikC [ECO26_4565] and nikD [ECO26_4566] and nikE [ECO26_4567]) or mgtA [ECO26_5412]

123. Zinc (Zn+2) ABC transporter, efflux (periplasm) (ZN2abcpp), EC 3.6.3.5
   ATP [cytosol] + H2O [cytosol] + Zinc [cytosol] -> ADP [cytosol] + H+ [cytosol] + Phosphate [cytosol] + Zinc [periplasm]
   Genes: zntA [ECO26_4556]

124. Zinc transport in via permease (no H+) (ZN2tpp)
   Zinc [periplasm] -> Zinc [cytosol]
   Genes: ygiE [ECO26_4141]

125. Zinc (Zn+2) transport out via proton antiport (periplasm) (ZN2t3pp)
   H+ [periplasm] + Zinc [cytosol] -> H+ [cytosol] + Zinc [periplasm]
   Genes: fieF [ECO26_4670] or zitB [ECO26_0806]

126. Zinc (Zn+2) transport via ABC system (periplasm) (ZNabcpp), EC 3.6.3.5
   ATP [cytosol] + H2O [cytosol] + Zinc [periplasm] -> ADP [cytosol] + H+ [cytosol] + Phosphate [cytosol] + Zinc [cytosol]
   Genes: znuA [ECO26_2709] and znuB [ECO26_2711] and znuC [ECO26_2710]

Genes: cusC, cusF, cusB, cusA, arsC, grxB, chaA, yrbG, clcA, clcB, zntA, fieF, zitB, ygiE, corA, fes, fepB, fepC, fepD, fepG, tolC, fhuF, fhuB, fhuC, fhuD, ssuD, cueO, feoB, mntH, ECO26_5458, ECO26_5457, ECO26_5456, ECO26_5455, copA, pspE, kdpA, kdpB, kdpC, sapD, trkA, trkH, kch, trkD, cmr, kefB, kefC, modA, modB, modC, cysA, cysU, cysW, sbp, cysP, mgtA, nirC, narK, nhaB, nhaA, amtB, nikA, nikB, nikC, nikD, nikE, pitB, pstA, pstB, pstC, pstS, ychM, ECO26_1324, znuA, znuB, znuC, iroD